hypotaurine (Homo sapiens): relations recorded in Recon X
These relations were computed from reaction records, so a cited paper may support only one of the underlying steps.

hypotaurine is produced from 3-sulfino-L-alanine(1-); cysteaminium [PMID 3657558, 17153586, 17581819]; taurine [PMID 7295801, 13979247, 16680556].
hypotaurine is used to produce cysteaminium [PMID 3657558, 17153586, 17581819]; taurine [PMID 7295801, 13979247, 15189131, 16680556].